Pathway figure: TCM modulates AS by regulating LncRNA: From Cellular Function to Lipid Metabolism
Paper: The Role of Long Non-Coding RNA in Atherosclerosis: Mechanism and Intervention of Traditional Chinese Medicine. Dongmei Yang, et al. Int J Mol Sci. 2026 Apr;27(7). PMC13073489, F4
Candidate Homo sapiens genes, from OCR of the figure and alias matching: H19, NR2F2-AS1, TUG1, MIAT, NLRP3, FGF18, NEAT1, MEG3, MTOR, CLOCK, HMGCR, HOXA-AS3, ADIPOR1, ADIPOR2, HULC, PCAT29

Caption: TCM modulates AS by regulating LncRNA: From Cellular Function to Lipid Metabolism. In the figure, solid arrows indicate activation or promotion; T-shaped arrows represent inhibition; dashed boxes denote key affected indicators. This figure summarizes the molecular network of herbal ingredients targeting lncRNAs in the core pathological processes of AS, divided into four modules by cell type and function. VECs: Herbal ingredients (icarilin, salvianolic acid A, tanshinol, curcumin, and vascular softening pill) protect endothelial function by targeting lncRNAs (H19, NR2F2-AS1, TUG1, and MIAT) to inhibit EndMT, inflammation, and apoptosis. VSMCs: Baicalin, icarilin, astragaloside IV, baicalein, and asparagus extract modulate VSMCs proliferation, migration, autophagy, and apoptosis through lncRNAs (MEG3, H19, AK021954, and NEAT1) and their downstream axes. Macrophages: Resveratrol, sinapic acid, artemisinin, and Tongmai Zhuke decoction regulate macrophage polarization, pyroptosis, and inflammation via lncRNA MALAT1, lncRNA-Cox2, and related signaling pathways. Lipid metabolism: Gypenoside, EGCG, resveratrol, fucoxanthin, Yinchenhao Decoction, and Xiangsha Liujunzi Decoction regulate lipid synthesis, accumulation, and cholesterol metabolism by targeting lncRNAs (TUG1, NONHSAT1102202, MEG3, and lncRNA-Hc) and related signaling pathways.Created in BioRender. Jingyue_Wei. (2026) https://app.biorender.com/illustrations/69bf1432fc59b212f6252f81 (accessed on 10 February 2026)
